One subsystem of Recon3D, a genome-scale metabolic model of Homo sapiens, version 3.01: 208 reactions and 36 genes (part 2 of 2).

36. Galactocerebroside Intracellular Transport
   D-Galactosyl-N-Acylsphingosine [cytosol] ⇌ D-Galactosyl-N-Acylsphingosine [lysosome]
   Note: unknown mechanism for transport - not known if it is energy dependent or not, recycling and IC transport is important to get it to other areas of the cell NJ

37. Galactose Efflux from Lysosome
   D-Galactose [lysosome] → D-Galactose [cytosol]
   Evidence: PMID 1751541, 8993166

38. Globoside Intracellular Transport
   Globoside [cytosol] ⇌ Globoside [lysosome]
   Note: unknown mechanism for transport - not known if it is energy dependent or not, recycling and IC transport is important to get it to other areas of the cell (e.g. plasma membrane) NJ

39. Glucose Efflux from Lysosome
   D-Glucose [lysosome] → D-Glucose [cytosol]
   Evidence: PMID 1751541, 8993166

40. Transport of Glucuronate  into Lysososme
   Proton [cytosol] + D-Glucuronate [cytosol] ⇌ Proton [lysosome] + D-Glucuronate [lysosome]
   Genes: SLC17A5
   Evidence: PMID 10581036, 2768261, 2768266
   Note: H symport into lysososome. See PMID: 2768261 and PMID: 10581036 ( for human evidence). Sialic acid storage disorders (due to transporter mutations) require import and export e.g. PMID: 2768266 NJ renamed from GLCURlt to GLCURtly - NCD

41. Glutamate Transport, Lysosomal
   L-Glutamate [lysosome] → L-Glutamate [cytosol]

42. Transport of Glycine   via Proton Symport, Reversible, Lysosomal
   Proton [lysosome] + Glycine [lysosome] ⇌ Proton [cytosol] + Glycine [cytosol]
   Genes: SLC36A1
   Evidence: PMID 11390972, 11959859

43. Guanosine Faciliated Transport from Lysosome
   Guanosine [lysosome] ⇌ Guanosine [cytosol]
   Genes: SLC29A3
   Evidence: PMID 12838422, 15701636, 2925670

44. Hydrogen Peroxide Lysosomal Transport via Diffusion
   Hydrogen Peroxide [cytosol] ⇌ Hydrogen Peroxide [lysosome]
   Evidence: PMID 2989289

45. H2O Transport, Lysosomal
   Water [cytosol] ⇌ Water [lysosome]

46. Hyaluronan Transport, Extracellular to Lysosome
   Hyaluronan [extracellular space] → Hyaluronan [lysosome]

47. Heparan Sulfate Transport, Extracellular to Lysosome
   Heparan Sulfate Proteoglycan [extracellular space] → Heparan Sulfate Proteoglycan [lysosome]

48. Hypoxanthine Faciliated Transport from Lysosome
   Hypoxanthine [lysosome] ⇌ Hypoxanthine [cytosol]
   Genes: SLC29A3
   Evidence: PMID 12838422, 15701636, 2925670

49. Transport of Iduronate, Lysososmal
   Proton [cytosol] + L-Iduronate [cytosol] ⇌ Proton [lysosome] + L-Iduronate [lysosome]
   Genes: SLC17A5
   Evidence: PMID 10581036, 2768261, 9852127, 2768266
   Note: H symport into lysososome. See PMID: 2768261 and PMID: 10581036 (for human evidence). Sialic acid storage disorders (due to transporter mutations) require import and export e.g. PMID: 2768266 NJ renamed from GLCURlt to GLCURtly - NCD added IdoA reaction - NCD

50. Transport of Inosine, Faciliated, Lysosomal
   Inosine [lysosome] ⇌ Inosine [cytosol]
   Genes: SLC29A3
   Evidence: PMID 12838422, 15701636, 2925670

51. Keratan Sulfate Ii (Core 2) Transport, Extracellular to Lysosome
   Keratan Sulfate Ii (Core 2-Linked) [extracellular space] → Keratan Sulfate Ii (Core 2-Linked) [lysosome]

52. Keratan Sulfate Ii (Core 4) Transport, Extracellular to Lysosome
   Keratan Sulfate Ii (Core 4-Linked) [extracellular space] → Keratan Sulfate Ii (Core 4-Linked) [lysosome]

53. Keratan Sulfate I Transport, Extracellular to Lysosome
   Keratan Sulfate I [extracellular space] → Keratan Sulfate I [lysosome]

54. Lactose Transport from Cytosol to Lysosome (Via Autophagocytosis)
   Lactose [cytosol] → Lactose [lysosome]
   Evidence: PMID 3126737

55. Mannose Efflux from Lysosome
   D-Mannose [lysosome] → D-Mannose [cytosol]
   Evidence: PMID 1751541, 8993166

56. Methanol Transporter, Lysosomal
   Methanol [cytosol] ⇌ Methanol [lysosome]
   Note: diffusion NCD

57. N2M2Nmasn Transport, Extracellular to Lysosome
   N-Acetyl-Beta-D-Glucosaminyl-1,2-Alpha-D-Mannosyl-1,3-(N-Acetyl-Beta-D-Glucosaminyl-1,2-Alpha-D-Mannosyl-1,6)-(N-Acetyl-Beta-D-Glucosaminyl-1,4)-Beta-D-Mannosyl-1,4-N-Acetyl-Beta-D-Glucosaminyl-R [extracellular space] → N-Acetyl-Beta-D-Glucosaminyl-1,2-Alpha-D-Mannosyl-1,3-(N-Acetyl-Beta-D-Glucosaminyl-1,2-Alpha-D-Mannosyl-1,6)-(N-Acetyl-Beta-D-Glucosaminyl-1,4)-Beta-D-Mannosyl-1,4-N-Acetyl-Beta-D-Glucosaminyl-R [lysosome]

58. D-Proline Reversible Transport via Proton Symport, Lysosomal
   Proton [lysosome] + D-Proline [lysosome] ⇌ Proton [cytosol] + D-Proline [cytosol]
   Genes: SLC36A1
   Evidence: PMID 11390972, 11959859
   Note: NCD SAB D form, lyso

59. Transport of L-Proline   via Proton Symport, Reversible, Lysosomal
   Proton [lysosome] + L-Proline [lysosome] ⇌ Proton [cytosol] + L-Proline [cytosol]
   Genes: SLC36A1
   Evidence: PMID 11390972, 11959859

60. Fatty Acid Intracellular Transport
   R Total [cytosol] ⇌ R Total [lysosome]
   Note: unknown mechanism for transport - carnitine transporters not found, unknown mechanism intracellularly, however there must be a mechanism for FA transport NJ

61. Transport of Pa6, Lysosomal
   Pa6 [extracellular space] → Pa6 [lysosome]

62. Transport of De-Fuc Form of Pa6, Lysosomal
   De-Fuc Form Of Pa6 [extracellular space] → De-Fuc Form Of Pa6 [lysosome]

63. Transport of Sulfatide Galactocerebroside
   Sulfatide Galactocerebroside [cytosol] ⇌ Sulfatide Galactocerebroside [lysosome]
   Note: unknown mechanism for transport - however must get to other intracellular compartments (e.g. lysosome for degradation) NJ

64. Sulfate Transport, Lysosomal
   Sulfate [lysosome] ⇌ Sulfate [cytosol]
   Evidence: PMID 10535998, 15607730

65. Sphingosine Intracellular Transport
   Sphingosine [cytosol] ⇌ Sphingosine [lysosome]
   Note: unknown mechanism, however sphingosine manages to get in different compartments of cells. NOT presumed to be flip-flop. NJ

66. Sphingomyelin Intracellular Transport
   Sphingomyelin [cytosol] ⇌ Sphingomyelin [lysosome]
   Evidence: PMID 15907394
   Note: unknown mechanism for transport - however must get to other intracellular compartments (e.g. lysosome for degradation) NJ

67. HMR 5249
   Sphingomyelin [lysosome] → Sphingomyelin [endoplasmic reticulum]

68. 5, 6, 7, 8-Tetrahydrofolate Transport, Diffusion, Lysosomal
   5,6,7,8-Tetrahydrofolate [cytosol] ⇌ 5,6,7,8-Tetrahydrofolate [lysosome]
   Evidence: PMID 11375437

69. Thymidine Faciliated Transport from Lysosome
   Thymidine [lysosome] ⇌ Thymidine [cytosol]
   Genes: SLC29A3
   Evidence: PMID 12838422, 15701636, 2925670

70. UDPacgal Intracellular Transport
   Uridine-5'-Diphosphate-N-Acetyl-D-Galactosamine [cytosol] ⇌ Uridine-5'-Diphosphate-N-Acetyl-D-Galactosamine [lysosome]
   Note: unknown mechanism for transport - there are UDPACGAL-translocators for ER and Golgi, however no info on lysosomal - poor support for this NJ

71. UDP Intracellular Transport
   Uridine Diphosphate [cytosol] ⇌ Uridine Diphosphate [lysosome]
   Note: unknown mechanism for transport - not known if it is energy dependent or not, recycling and IC transport is important to get it to other areas of the cell (e.g. plasma membrane) - translocators have been found for ER and Golgi - none found for lysosome yet so non-mechanistic transporter added - in future this will need to be revised _when_ a translocator is found NJ

72. Uridine Faciliated Transport from Lysosome
   Uridine [lysosome] ⇌ Uridine [cytosol]
   Genes: SLC29A3
   Evidence: PMID 12838422, 15701636, 2925670

73. Xylose Efflux from Lysosome
   Aldehydo-D-Xylose [lysosome] → Aldehydo-D-Xylose [cytosol]
   Evidence: PMID 1751541, 8993166

74. Vesicular Transport
   L-Isoleucine [lysosome] → L-Isoleucine [cytosol]
   Evidence: PMID 11004451, 11078698, 11311135, 11742806, 16785209, 911815

75. Vesicular Transport
   L-Threonine [lysosome] → L-Threonine [cytosol]
   Evidence: PMID 911815

76. Transport Reaction
   Arachidonate [lysosome] ⇌ Arachidonate [cytosol]
   Evidence: PMID 11023036, 12739169, 12856180, 12883891, 1554704, 18021224, 4553030, 793184, 8725559, 8781017

77. Transport Reaction
   Hexadecanoate (N-C16:0) [lysosome] ⇌ Hexadecanoate (N-C16:0) [cytosol]
   Evidence: PMID 11023036, 12739169, 12856180, 12883891, 1554704, 18021224, 4553030, 793184, 8725559, 8781017

78. Solute Carrier Family 27 (Fatty Acid Transporter), Member 5 Tcdb:4.C.1.1.5 Tcdb:4.C.1.1.8
   Stearidonic Acid C18:4, N-3 [lysosome] ⇌ Stearidonic Acid C18:4, N-3 [cytosol]
   Genes: SLC27A5
   Evidence: PMID 11023036, 12739169, 12856180, 12883891, 1554704, 18021224, 4553030, 793184, 8725559, 8781017

79. Vesicular Transport
   Linoleate [lysosome] → Linoleate [endoplasmic reticulum]
   Evidence: PMID 11023036, 12739169, 12856180, 12883891, 1554704, 18021224, 4553030, 793184, 8725559, 8781017

80. Vesicular Transport
   Linoleate [lysosome] ⇌ Linoleate [cytosol]
   Evidence: PMID 11023036, 12739169, 12856180, 12883891, 1554704, 18021224, 4553030, 793184, 8725559, 8781017

81. Vesicular Transport
   Cholesterol [lysosome] → Cholesterol [cytosol]
   Evidence: PMID 10772724, 12856181

82. Major Facilitator (Mfs) Tcdb:2.A.18.6.7
   L-Arginine [lysosome] → L-Arginine [cytosol]
   Genes: SLC38A4
   Evidence: PMID 10049700, 10072483, 10391915, 10574970, 11004451, 11311135, 11389679, 11557028, 11564694, 11742812, 11827462, 12117417, 12824232, 12883891, 14574404, 14770310, 15465786, 16082501, 16288981, 17466261, 1904693, 4424190, 6432599, 7690540, 7718542, 9751058, 9759917, 9868191

83. Vesicular Transport
   L-Asparagine [lysosome] → L-Asparagine [cytosol]
   Evidence: PMID 11452978

84. Vesicular Transport
   L-Aspartate [lysosome] → L-Aspartate [cytosol]
   Evidence: PMID 11452978

85. Vesicular Transport
   L-Cysteine [lysosome] → L-Cysteine [cytosol]
   Evidence: PMID 911815

86. Postulated Transport Reaction
   L-Glutamine [lysosome] → L-Glutamine [cytosol]
   Evidence: PMID 11311135, 11742806, 15280038, 16785209, 9829974

87. Vesicular Transport
   L-Histidine [lysosome] → L-Histidine [cytosol]
   Evidence: PMID 10049700, 10072483, 10391915, 10574970, 11004451, 11311135, 11389679, 11557028, 11564694, 11742812, 11827462, 12117417, 12824232, 12883891, 14574404, 14770310, 15465786, 16082501, 16288981, 17466261, 1904693, 4424190, 6432599, 7690540, 7718542, 9751058, 9759917, 9868191

88. Vesicular Transport
   L-Leucine [lysosome] → L-Leucine [cytosol]
   Evidence: PMID 12930836, 16288981, 911815

89. Transport Reaction
   L-Lysine [lysosome] → L-Lysine [cytosol]
   Evidence: PMID 10049700, 10072483, 10391915, 10574970, 11004451, 11311135, 11389679, 11557028, 11564694, 11742812, 11827462, 12117417, 12824232, 12883891, 14574404, 14770310, 15465786, 16082501, 16288981, 17466261, 1904693, 4424190, 6432599, 7690540, 7718542, 9751058, 9759917, 9868191

90. Transport Reaction
   L-Methionine [lysosome] → L-Methionine [cytosol]
   Evidence: PMID 10049700, 10574970, 11389679, 11557028, 11564694, 12824232, 12930836, 14574404, 16288981, 911815

91. Vesicular Transport
   L-Phenylalanine [lysosome] → L-Phenylalanine [cytosol]
   Evidence: PMID 10049700, 10574970, 11389679, 11557028, 11564694, 12824232, 14574404

92. Postulated Transport Reaction
   L-Serine [lysosome] → L-Serine [cytosol]
   Evidence: PMID 11004451, 911815

93. Vesicular Transport
   L-Tryptophan [lysosome] → L-Tryptophan [cytosol]
   Evidence: PMID 11004451, 911815

94. Vesicular Transport
   L-Tyrosine [lysosome] → L-Tyrosine [cytosol]
   Evidence: PMID 10049700, 10574970, 11389679, 11557028, 11564694, 12824232, 12930836, 14574404, 16288981, 911815

95. Transport Reaction
   Apoa1 [extracellular space] → Apoa1 [lysosome]
   Evidence: PMID 12006608

96. Vesicular Transport
   L-Valine [lysosome] → L-Valine [cytosol]
   Evidence: PMID 10369263, 11969204, 12837764, 14506130, 7946524

97. Facilitated Diffusion
   Orthophosphate [lysosome] → Orthophosphate [cytosol]
   Evidence: PMID 8691743

98. Vesicular Transport
   Gamma-Linolenate [cytosol] → Gamma-Linolenate [lysosome]
   Evidence: PMID 11023036, 12739169, 12856180, 12883891, 1554704, 18021224, 4553030, 793184, 8725559, 8781017

99. Vesicular Transport
   Gamma-Linolenate [lysosome] → Gamma-Linolenate [endoplasmic reticulum]
   Evidence: PMID 11023036, 12739169, 12856180, 12883891, 1554704, 18021224, 4553030, 793184, 8725559, 8781017

100. Vesicular Transport
   Octadecenoate (N-C18:1) [lysosome] → Octadecenoate (N-C18:1) [endoplasmic reticulum]
   Evidence: PMID 11023036, 12739169, 12856180, 12883891, 1554704, 18021224, 4553030, 793184, 8725559, 8781017

101. Vesicular Transport
   Octadecenoate (N-C18:1) [lysosome] ⇌ Octadecenoate (N-C18:1) [cytosol]
   Evidence: PMID 11023036, 12739169, 12856180, 12883891, 1554704, 18021224, 4553030, 793184, 8725559, 8781017

102. Vesicular Transport
   Hexadecenoate (N-C16:1) [cytosol] → Hexadecenoate (N-C16:1) [lysosome]
   Evidence: PMID 11023036, 12739169, 12856180, 12883891, 1554704, 18021224, 4553030, 793184, 8725559, 8781017

103. Vesicular Transport
   Alpha-Linolenate [cytosol] → Alpha-Linolenate [lysosome]
   Evidence: PMID 11023036, 12739169, 12856180, 12883891, 1554704, 18021224, 4553030, 793184, 8725559, 8781017

104. Vesicular Transport
   Alpha-Linolenate [lysosome] → Alpha-Linolenate [endoplasmic reticulum]
   Evidence: PMID 11023036, 12739169, 12856180, 12883891, 1554704, 18021224, 4553030, 793184, 8725559, 8781017

105. Vesicular Transport
   Dihomo-Gamma-Linolenate [cytosol] → Dihomo-Gamma-Linolenate [lysosome]
   Evidence: PMID 11023036, 12739169, 12856180, 12883891, 1554704, 18021224, 4553030, 793184, 8725559, 8781017

106. Vesicular Transport
   Dihomo-Gamma-Linolenate [lysosome] → Dihomo-Gamma-Linolenate [endoplasmic reticulum]
   Evidence: PMID 11023036, 12739169, 12856180, 12883891, 1554704, 18021224, 4553030, 793184, 8725559, 8781017

107. Transport of L-Carnosine by Hpt3 Or Hpt4 Peptide Transporter
   Carnosine [lysosome] → Carnosine [cytosol]
   Genes: SLC15A3 or SLC15A4
   Evidence: PMID 16289537, 12905028, 17681807
   Note: hPT3 (human peptide transporter 3) transports histidine and di-peptides from the lysosomes into the cytosol. Co-transports proton, expressed in lung, thymus, spleen and faintly in brain, placenta, liver, adrenal gland and heart (PMID: 12905028). hPT4 expressed in brain, placenta and retina. Transports carnosine and histidine in a proton symport mechanism. (PMID: 12905028).

108. Transport of L-Histidine by Hpt3 Or Hpt4 Peptide Transporters
   Proton [lysosome] + L-Histidine [lysosome] → Proton [cytosol] + L-Histidine [cytosol]
   Genes: SLC15A3 or SLC15A4
   Evidence: PMID 16289537, 12905028, 17681807
   Note: hPT3 (human peptide transporter 3) transports histidine and di-peptides from the lysosomes into the cytosol. Co-transports proton, expressed in lung, thymus, spleen and faintly in brain, placenta, liver, adrenal gland and heart (PMID: 12905028). hPT4 expressed in brain, placenta and retina. Transports carnosine and histidine in a proton symport mechanism. (PMID: 12905028)

109. Intracellular Transport of 1-Gamma-Linolenoyl-Cholesterol, Cholesterol-Ester (18:3, Delta 6, 9, 12)
   1-Gamma-Linolenoyl-Cholesterol, Cholesterol-Ester (18:3, Delta 6, 9, 12) [cytosol] ⇌ 1-Gamma-Linolenoyl-Cholesterol, Cholesterol-Ester (18:3, Delta 6, 9, 12) [lysosome]
   Note: No evidence found for such reaction, added for resolving deadend

110. Intracellular Transport of 1-Linoleoyl-Cholesterol, Cholesterol-Ester (18:2, Delta 9, 12)
   1-Linoleoyl-Cholesterol, Cholesterol-Ester (18:2, Delta 9, 12) [cytosol] ⇌ 1-Linoleoyl-Cholesterol, Cholesterol-Ester (18:2, Delta 9, 12) [lysosome]
   Note: No evidence found for such reaction, added for resolving deadend

111. Intracellular Transport of 1-Vaccenoyl-Cholesterol, Cholesterol-Ester (18:1, Delta 11)
   1-Vaccenoyl-Cholesterol, Cholesterol-Ester (18:1, Delta 11) [cytosol] ⇌ 1-Vaccenoyl-Cholesterol, Cholesterol-Ester (18:1, Delta 11) [lysosome]
   Note: No evidence found for such reaction, added for resolving deadend

112. Intracellular Transport of Vaccenic Acid
   Vaccenic Acid [lysosome] ⇌ Vaccenic Acid [cytosol]
   Note: No evidence found for such reaction, added for resolving deadend

113. Intracellular Transport of 1-Timnodnoyl-Cholesterol, Cholesterol-Ester (20:5, Delta 5, 8, 11, 14, 17)
   1-Timnodnoyl-Cholesterol, Cholesterol-Ester (20:5, Delta 5,8,11,14,17) [cytosol] ⇌ 1-Timnodnoyl-Cholesterol, Cholesterol-Ester (20:5, Delta 5,8,11,14,17) [lysosome]
   Note: No evidence found for such reaction, added for resolving deadend

114. Intracellular Transport of Timnodonic Acid
   Timnodonic Acid C20:5, N-3 [lysosome] ⇌ Timnodonic Acid C20:5, N-3 [cytosol]
   Note: No evidence found for such reaction, added for resolving deadend

115. Intracellular Transport of Cholesteryl Arachidonate, Cholesterol-Ester (20:4, Delta 5, 8, 11, 14)
   Cholesteryl Arachidonate, Cholesterol-Ester (20:4, Delta 5,8,11,14) [cytosol] ⇌ Cholesteryl Arachidonate, Cholesterol-Ester (20:4, Delta 5,8,11,14) [lysosome]
   Note: No evidence found for such reaction, added for resolving deadend

116. Intracellular Transport of Cholesteryl Docosahexanoate, Cholesterol-Ester (22:6, Delta 4, 7, 10, 13, 16, 19)
   Cholesteryl Docosahexanoate, Cholesterol-Ester (22:6, Delta 4,7,10,13,16,19) [cytosol] ⇌ Cholesteryl Docosahexanoate, Cholesterol-Ester (22:6, Delta 4,7,10,13,16,19) [lysosome]
   Note: No evidence found for such reaction, added for resolving deadend

117. Intracellular Transport of Cervonic Acid, C22:6 N-3
   Cervonic Acid, C22:6 N-3 [lysosome] ⇌ Cervonic Acid, C22:6 N-3 [cytosol]
   Note: No evidence found for such reaction, added for resolving deadend

118. Nitrite Dioxide Transport, Assumed Diffusion
   Proton [extracellular space] + Nitrite [extracellular space] ⇌ Proton [cytosol] + Nitrite [cytosol]

119. Trihexosyl Ceramide Transport, Lysosomal
   Trihexosyl Ceramide [cytosol] → Trihexosyl Ceramide [lysosome]

120. Transport of Gd1B
   Gd1B [cytosol] ⇌ Gd1B [lysosome]

121. Transport of Gd3, Lysosomal
   Gd3 [lysosome] → Gd3 [cytosol]

122. 3'-Phosphoadenylyl Sufate Lysosome Transport
   3'-Phosphoadenylyl Sulfate [cytosol] ⇌ 3'-Phosphoadenylyl Sulfate [lysosome]

123. Adenosine 3', 5'-Bisphosphate Lysosome Transport
   Adenosine 3,5-Bismonophosphate [lysosome] → Adenosine 3,5-Bismonophosphate [cytosol]

124. HMR_0612
   Cytidine-5'-Diphosphate-Diacylglycerol [lysosome] → Cytidine-5'-Diphosphate-Diacylglycerol [endoplasmic reticulum]

125. HMR 0769
   D-Glucosyl-N-Acylsphingosine [cytosol] ⇌ D-Glucosyl-N-Acylsphingosine [lysosome]

126. HMR 0831
   Ganglioside Gm1 [cytosol] ⇌ Ganglioside Gm1 [lysosome]

127. HMR 0913
   Psychosine [cytosol] ⇌ Psychosine [lysosome]

128. HMR_2040
   Estrone [cytosol] ⇌ Estrone [lysosome]

129. HMR 2087
   4-Hydroxyestradiol [cytosol] ⇌ 4-Hydroxyestradiol [lysosome]

130. HMR 2090
   17Beta-Estradiol-3,4-Semiquinone [cytosol] ⇌ 17Beta-Estradiol-3,4-Semiquinone [lysosome]

131. HMR_2101
   17Beta-Estradiol-2,3-Semiquinone [cytosol] ⇌ 17Beta-Estradiol-2,3-Semiquinone [lysosome]

132. HMR 3597
   Cholesterol Ester [lysosome] → Cholesterol Ester [endoplasmic reticulum]

133. HMR_4314
   D-Sorbitol [cytosol] ⇌ D-Sorbitol [lysosome]
   Genes: ARCN1 or COPE or COPA or COPB1 or COPG2 or COPG1 or COPB2

134. HMR_4903
   Oxygen [cytosol] ⇌ Oxygen [lysosome]

135. HMR_5224
   Star [cytosol] → Star [lysosome]

136. HMR_5226
   Gm2A [cytosol] → Gm2A [lysosome]

137. HMR_5228
   Apocytochrome-C [cytosol] → Apocytochrome-C [lysosome]

138. HMR_5230
   LPL [cytosol] → LPL [lysosome]

139. HMR_5248
   Triacylglycerol-Ld-Pool [lysosome] → Triacylglycerol-Ld-Pool [endoplasmic reticulum]
   Evidence: PMID 10856719

140. HMR_5250
   1-Phosphatidyl-1D-Myo-Inositol [lysosome] → 1-Phosphatidyl-1D-Myo-Inositol [endoplasmic reticulum]

141. HMR_5251
   Phosphatidylcholine [lysosome] → Phosphatidylcholine [endoplasmic reticulum]

142. HMR_5252
   Phosphatidylethanolamine [lysosome] → Phosphatidylethanolamine [endoplasmic reticulum]

143. HMR_5253
   Phosphatidylserine [lysosome] → Phosphatidylserine [endoplasmic reticulum]

144. HMR_5255
   1-Acyl-Sn-Glycero-3-Phosphocholine [lysosome] → 1-Acyl-Sn-Glycero-3-Phosphocholine [endoplasmic reticulum]

145. HMR 7199
   Protein-Linked Serine Residue (Glycosaminoglycan Attachment Site) [cytosol] ⇌ Protein-Linked Serine Residue (Glycosaminoglycan Attachment Site) [lysosome]

146. HMR 7198
   Protein-Linked Serine Residue (Glycosaminoglycan Attachment Site) [lysosome] ⇌ Protein-Linked Serine Residue (Glycosaminoglycan Attachment Site) [endoplasmic reticulum]

147. HMR_7283
   Protein Asparagine [cytosol] ⇌ Protein Asparagine [lysosome]

148. HMR 7711
   Adenosine Monophosphate [cytosol] ⇌ Adenosine Monophosphate [lysosome]

149. HMR 7715
   Uridine-5'-Monophosphate [cytosol] ⇌ Uridine-5'-Monophosphate [lysosome]

150. HMR 7720
   Cytidine 5'-Monophosphate [cytosol] ⇌ Cytidine 5'-Monophosphate [lysosome]

151. HMR 7724
   Deoxythymidine-5'-Phosphate [cytosol] ⇌ Deoxythymidine-5'-Phosphate [lysosome]

152. HMR 7727
   Guanosine-5'-Monophosphate [cytosol] ⇌ Guanosine-5'-Monophosphate [lysosome]

153. HMR_8490
   Deoxycytidylic Acid [cytosol] ⇌ Deoxycytidylic Acid [lysosome]

154. HMR_8491
   Deoxyadenosine Monophosphate [cytosol] ⇌ Deoxyadenosine Monophosphate [lysosome]

155. HMR_8492
   Dgmp [cytosol] ⇌ Dgmp [lysosome]

156. HMR 8588
   Maltose [cytosol] ⇌ Maltose [lysosome]

157. HMR 8590
   Maltotriose [cytosol] ⇌ Maltotriose [lysosome]

158. HMR_9016
   Nicotinamide Adenine Dinucleotide Phosphate - Reduced [cytosol] → Nicotinamide Adenine Dinucleotide Phosphate - Reduced [lysosome]

159. HMR_9018
   Adenosine Diphosphate [cytosol] → Adenosine Diphosphate [lysosome]

160. HMR_9672
   Fatty-Acid-Ld-Tg1-Pool [lysosome] → Fatty-Acid-Ld-Tg1-Pool [cytosol]

161. HMR_9723
   Fatty-Acid-Ld-Pc-Pool [lysosome] → Fatty-Acid-Ld-Pc-Pool [cytosol]

162. HMR_9738
   10Z-Heptadecenoic Acid [lysosome] → 10Z-Heptadecenoic Acid [cytosol]

163. HMR_9739
   11Z,14Z-Eicosadienoic Acid [lysosome] → 11Z,14Z-Eicosadienoic Acid [cytosol]

164. HMR_9740
   11Z,14Z,17Z-Eicosatrienoic Acid [lysosome] → 11Z,14Z,17Z-Eicosatrienoic Acid [cytosol]

165. HMR_9741
   13Z-Eicosenoic Acid [lysosome] → 13Z-Eicosenoic Acid [cytosol]

166. HMR_9742
   13Z-Octadecenoic Acid [lysosome] → 13Z-Octadecenoic Acid [cytosol]

167. HMR_9743
   13Z,16Z-Docosadienoic Acid [lysosome] → 13Z,16Z-Docosadienoic Acid [cytosol]

168. HMR_9744
   (4Z,7Z,10Z,13Z,16Z)-Docosa-4,7,10,13,16-Pentaenoic Acid [lysosome] → (4Z,7Z,10Z,13Z,16Z)-Docosa-4,7,10,13,16-Pentaenoic Acid [cytosol]

169. HMR_9745
   Linoelaidic Acid (All Trans C18:2) [lysosome] → Linoelaidic Acid (All Trans C18:2) [cytosol]

170. HMR_9746
   6Z,9Z,12Z,15Z,18Z-Tetracosapentaenoic Acid [lysosome] → 6Z,9Z,12Z,15Z,18Z-Tetracosapentaenoic Acid [cytosol]

171. HMR_9747
   6Z,9Z,12Z,15Z,18Z,21Z-Tetracosahexaenoic Acid [lysosome] → 6Z,9Z,12Z,15Z,18Z,21Z-Tetracosahexaenoic Acid [cytosol]

172. HMR_9748
   7Z-Octadecenoic Acid [lysosome] → 7Z-Octadecenoic Acid [cytosol]

173. HMR_9749
   7Z-Tetradecenoic Acid [lysosome] → 7Z-Tetradecenoic Acid [cytosol]

174. HMR_9750
   9E-Tetradecenoic Acid (N-C14:1) [lysosome] → 9E-Tetradecenoic Acid (N-C14:1) [cytosol]

175. HMR_9751
   9Z,12Z,15Z,18Z-Tetracosatetraenoic Acid [lysosome] → 9Z,12Z,15Z,18Z-Tetracosatetraenoic Acid [cytosol]

176. HMR_9752
   9Z,12Z,15Z,18Z,21Z-Tetracosapentaenoic Acid [lysosome] → 9Z,12Z,15Z,18Z,21Z-Tetracosapentaenoic Acid [cytosol]

177. HMR_9753
   10Z,13Z,16Z,19Z-Docosatetraenoic Acid [lysosome] → 10Z,13Z,16Z,19Z-Docosatetraenoic Acid [cytosol]

178. HMR_9754
   10Z,13Z,16Z-Docosatriynoic Acid [lysosome] → 10Z,13Z,16Z-Docosatriynoic Acid [cytosol]

179. HMR_9755
   12Z,15Z,18Z,21Z-Tetracosatetraenoic Acid [lysosome] → 12Z,15Z,18Z,21Z-Tetracosatetraenoic Acid [cytosol]

180. HMR_9756
   13Z,16Z,19Z-Docosatrienoic Acid [lysosome] → 13Z,16Z,19Z-Docosatrienoic Acid [cytosol]

181. HMR_9757
   7Z-Hexadecenoic Acid [lysosome] → 7Z-Hexadecenoic Acid [cytosol]

182. HMR_9758
   8Z,11Z-Eicosadienoic Acid [lysosome] → 8Z,11Z-Eicosadienoic Acid [cytosol]

183. HMR_9759
   9Z-Eicosenoic Acid [lysosome] → 9Z-Eicosenoic Acid [cytosol]

184. HMR_9760
   9Z-Heptadecenoic Acid [lysosome] → 9Z-Heptadecenoic Acid [cytosol]

185. HMR_9761
   Adrenic Acid [lysosome] → Adrenic Acid [cytosol]

186. HMR_9763
   Docosanoic Acid [lysosome] → Docosanoic Acid [cytosol]

187. HMR_9764
   Cerotic Acid [lysosome] → Cerotic Acid [cytosol]

188. HMR_9765
   11Z-Docosenoic Acid [lysosome] → 11Z-Docosenoic Acid [cytosol]

189. HMR_9766
   13-Docosenoate [lysosome] → 13-Docosenoate [cytosol]

190. HMR_9767
   11-Cis-Eicosenoate [lysosome] → 11-Cis-Eicosenoate [cytosol]

191. HMR_9771
   Docosapentaenoic Acid [lysosome] → Docosapentaenoic Acid [cytosol]

192. HMR_9772
   Arachidic Acid [lysosome] → Arachidic Acid [cytosol]

193. HMR_9773
   (9E)-Octadecenoic Acid [lysosome] → (9E)-Octadecenoic Acid [cytosol]

194. HMR_9776
   Heneicosanoic Acid [lysosome] → Heneicosanoic Acid [cytosol]

195. HMR_9777
   Dodecanoic Acid [lysosome] → Dodecanoic Acid [cytosol]

196. HMR_9778
   Lignocerate [lysosome] → Lignocerate [cytosol]

197. HMR_9781
   Margaric Acid [lysosome] → Margaric Acid [cytosol]

198. HMR_9782
   5Z,8Z,11Z-Eicosatrienoic Acid [lysosome] → 5Z,8Z,11Z-Eicosatrienoic Acid [cytosol]

199. HMR_9783
   Tetradecanoic Acid [lysosome] → Tetradecanoic Acid [cytosol]

200. HMR_9784
   Nervonic Acid [lysosome] → Nervonic Acid [cytosol]

201. HMR_9785
   Nonadecanoic Acid [lysosome] → Nonadecanoic Acid [cytosol]

202. HMR_9787
   Omega-3-Arachidonic Acid [lysosome] → Omega-3-Arachidonic Acid [cytosol]

203. HMR_9790
   Pentadecanoic Acid [lysosome] → Pentadecanoic Acid [cytosol]

204. HMR_9791
   5Z-Tetradecenoic Acid [lysosome] → 5Z-Tetradecenoic Acid [cytosol]

205. HMR_9792
   Octadecanoate (N-C18:0) [lysosome] → Octadecanoate (N-C18:0) [cytosol]

206. HMR_9794
   Tricosanoic Acid [lysosome] → Tricosanoic Acid [cytosol]

207. HMR_9795
   Tridecanoic Acid [lysosome] → Tridecanoic Acid [cytosol]

208. HMR_9796
   17Z-Hexacosenoic Acid [lysosome] → 17Z-Hexacosenoic Acid [cytosol]

Subsystem: Transport, lysosomal